Oxidative inactivation of PTEN in insulin-related metabolism and muscle differentiation
Redox Regulation of PTEN by Reactive Oxygen Species: Its Role in Physiological Processes. Vu Hoang Trinh, et al. Antioxidants (Basel). 2024 Feb;13(2). PMC10886030, F4

Oxidative inactivation of PTEN in insulin-related metabolism and muscle differentiation. Stimulation of growth factor receptors induces NOX2 activity and the production of ROS, which can oxidize PTEN and upregulate the PI3K/AKT signaling pathway. As a result, glucose uptake and insulin sensitivity are increased. During muscle differentiation, mitochondria-derived ROS can also oxidize PTEN and promote mTOR-induced myogenic autophagy

Text mining of the figure suggests these Homo sapiens genes: EGF, PTEN, MTOR
